Category: RAB11 binding domain containing
Organism: Homo sapiens
Source: HGNC, mainclass

Members (5):
- RAB11FIP1, RAB11FIP2, RAB11FIP3, RAB11FIP4, RAB11FIP5